MNXR119868: reaction in the MetaNetX namespace

Reaction: an omega-hydroxy fatty acyl-CoA + NADP(+) + H2O = a long-chain fatty acyl-CoA + O2 + NADPH
Not balanced or not checked.
Compounds:
- an omega-hydroxy fatty acyl-CoA (MNXM1091408; metacycM:Omega-hydroxy-fatty-acyl-coa), C22H32N7O18P3S*, charge -4, SMILES CC(C)(COP(=O)([O-])OP(=O)([O-])OC[C@H]1O[C@@H](N2C=NC3=C2N=CN=C3N)[C@H](O)[C@@H]1OP(=O)([O-])[O-])[C@@H](O)C(=O)NCCC(=O)NCCSC(=O)[*]O
- NADP(+) (MNXM5; chebi:58349), C21H25N7O17P3, charge -3, SMILES NC(=O)C1=CC=C[N+]([C@@H]2O[C@H](COP(=O)([O-])OP(=O)([O-])OC[C@H]3O[C@@H](N4C=NC5=C4N=CN=C5N)[C@H](OP(=O)([O-])[O-])[C@@H]3O)[C@@H](O)[C@H]2O)=C1
- H2O (WATER; mnx:WATER), H2O, charge 0, SMILES [H]O[H]
- a long-chain fatty acyl-CoA (MNXM734221; metacycM:Long-Chain-Acyl-CoAs), C34H55N7O17P3S*, charge -4, SMILES [*]CCCCCCCCCCCCC(=O)SCCNC(=O)CCNC(=O)[C@H](O)C(C)(C)COP(=O)([O-])OP(=O)([O-])OC[C@H]1O[C@@H](N2C=NC3=C2N=CN=C3N)[C@H](O)[C@@H]1OP(=O)([O-])[O-]
- O2 (MNXM735438; chebi:15379), O2, charge 0, SMILES O=O
- NADPH (MNXM738702; chebi:57783), C21H26N7O17P3, charge -4, SMILES NC(=O)C1=CN([C@@H]2O[C@H](COP(=O)([O-])OP(=O)([O-])OC[C@H]3O[C@@H](N4C=NC5=C4N=CN=C5N)[C@H](OP(=O)([O-])[O-])[C@@H]3O)[C@@H](O)[C@H]2O)C=CC1
EC numbers: 1.14.13

The same reaction in each source database:
- MetaCyc RXN-16123: a long-chain fatty acyl-CoA + dioxygen + NADPH + H+ => an omega-hydroxy fatty acyl-CoA + NADP+ + H2O
- ModelSEED rxn48424: NADPH + O2 + H+ + Long-Chain-Acyl-CoAs = H2O + NADP + Omega-hydroxy-fatty-acyl-coa
